Organism: Cellvibrio japonicus (strain Ueda107) (Pseudomonas fluorescens subsp. cellulosa)

Sub-pathway: pyruvate from D-glyceraldehyde 3-phosphate
Step 2 of 5: Phosphoglycerate kinase, gene pgk (CJA_0211), UniProt B3PGF6, EC 2.7.2.3
  (2R)-3-phosphoglycerate + ATP = (2R)-3-phospho-glyceroyl phosphate + ADP [RHEA:14801]
  Location: Cytoplasm
  Evidence for the pathway: by sequence model
Step 3 of 5: 2,3-bisphosphoglycerate-independent phosphoglycerate mutase, gene gpmI (CJA_3553), UniProt B3PGV8, EC 5.4.2.12
  (2R)-2-phosphoglycerate = (2R)-3-phosphoglycerate [RHEA:15901]
  Cofactors: Mn(2+)
  Function: Catalyzes the interconversion of 2-phosphoglycerate and 3-phosphoglycerate.
  Evidence for the pathway: by sequence model
Step 4 of 5: Enolase, gene eno (CJA_2225), UniProt B3PJB3, EC 4.2.1.11
  (2R)-2-phosphoglycerate = phosphoenolpyruvate + H2O [RHEA:10164]
  Cofactors: Mg(2+)
  Location: Cytoplasm. Secreted. Cell surface
  Evidence for the pathway: by sequence model

Pathway: glycolysis (carbohydrate degradation) in Cellvibrio japonicus (strain Ueda107) (Pseudomonas fluorescens subsp. cellulosa).
